solute carrier family 1 (glutamate transporter), member 7
KEGG ortholog K05618
Symbol: SLC1A7, EAAT5

Pathways
- Neuroactive ligand signaling (map04082)
- Synaptic vesicle cycle (map04721)
- Glutamatergic synapse (map04724)

Functional classification
- KEGG Orthology (KO) > Brite Hierarchies > Protein families: signaling and cellular processes > Transporters
- Transporters > Solute carrier family (SLC) > SLC1: High-affinity glutamate and neutral amino acid transporter

Genes in model organisms
- Homo sapiens (human): SLC1A7
- Mus musculus (house mouse): Slc1a7
- Rattus norvegicus (rat): Slc1a7
- Danio rerio (zebrafish): slc1a7a, slc1a7b, slc1a8b, slc1a8a

Cross-references
- GO: 0005313
- TC: 2.A.23.2.5

References
- Amara SG and Fontana AC. Excitatory amino acid transporters: keeping up with glutamate. Neurochem Int 41:313-8 (2002) doi:10.1016/S0197-0186(02)00018-9
